Kinetic measurements of one enzymatic reaction
Saccharomyces cerevisiae: enzyme.
  forward direction

Reaction: Pyruvate + NAD+ <-> NADH + Succinate (SABIO-RK)